Protein: LTB4R (leukotriene B4 receptor)
Organism: Homo sapiens
Source: PhosphoSitePlus regulatory sites
Protein type: GPCR, family 1; Membrane protein, integral; Membrane protein, multi-pass; Receptor, GPCR
UniProt: Q15722

Modified sites with a known effect (6):
- T308 phosphorylation: VAKLLEGtGSEASST | function: receptor desensitization, induced; receptor internalization, induced; receptor desensitization, altered | process: cell motility, altered; signaling pathway regulation; endocytosis, inhibited | PMID 12077128; 22707565; 30131369; 37788324
- S310 phosphorylation: KLLEGTGsEASSTRR | function: receptor desensitization, induced; receptor internalization, induced | process: cell motility, induced; cell motility, altered; signaling pathway regulation; endocytosis, inhibited | PMID 22707565; 30131369; 37788324
- S313 phosphorylation: EGTGSEAsSTRRGGS | function: receptor internalization, induced; phosphorylation | process: signaling pathway regulation | note: phosphorylation of LTB4R basal phosphorylation site; enhanced ligand-induced internalization ; chemotaxis, B-hexisaminidase release, regulates LTB4R function | PMID 22707565; 30131369
- S314 phosphorylation: GTGSEASsTRRGGSL | function: receptor internalization, induced; phosphorylation | process: signaling pathway regulation | note: phosphorylation of LTB4R basal phosphorylation site; enhanced ligand-induced internalization ; chemotaxis, B-hexisaminidase release, regulates LTB4R function | PMID 22707565; 30131369
- T315 phosphorylation: TGSEASStRRGGSLG | function: receptor internalization, induced; phosphorylation | process: signaling pathway regulation | note: phosphorylation of LTB4R basal phosphorylation site; enhanced ligand-induced internalization ; chemotaxis, B-hexisaminidase release, regulates LTB4R function | PMID 22707565; 30131369
- S320 phosphorylation: SSTRRGGsLGQTARS | function: phosphorylation | process: signaling pathway regulation | note: phosphorylation of LTB4R basal phosphorylation site; chemotaxis, B-hexisaminidase release, regulates LTB4R function | PMID 30131369
